Reaction: (2Z,6E)-farnesyl-diphosphate diphosphate-lyase [(-)-gamma-cadinene-forming]
KEGG reaction R09610

[Equation]
2-cis,6-trans-Farnesyl diphosphate <=> (-)-gamma-Cadinene + Diphosphate

[Compounds]
Diphosphate (C00013, H4P2O7)
2-cis,6-trans-Farnesyl diphosphate (C16826, C15H28O7P2)
(-)-gamma-Cadinene (C19738, C15H24)

[Substrate-product pairs]
2-cis,6-trans-Farnesyl diphosphate / (-)-gamma-Cadinene (RC02580)

[Enzymes]
(-)-gamma-cadinene synthase [(2Z,6E)-farnesyl diphosphate cyclizing] (EC 4.2.3.62)

[Cross-references]
RHEA: 28642
